(Kdo)2-lipid A biosynthesis (H. pylori) (MetaCyc pathway; reactions matched in BKMS-react)

1. stearoyl-[acp] + alpha-Kdo-(2->4)-alpha-Kdo-(2->6)-lipid IVA (H. pylori) = alpha-Kdo-(2->4)-alpha-Kdo-(2->6)-(octadecanoyl)-lipid IVA (H. pylori) + soluble [acyl-carrier protein]
   enzyme: Kdo2-lipid IVA acyltransferase (EC 2.3.1.241) [Escherichia coli K-12 lpxL]
   note: natural substrates, generic, protein
   ids: MetaCyc RXN2DNV-6
2. myristoyl-[acp] + alpha-Kdo-(2->4)-alpha-Kdo-(2->6)-(octadecanoyl)-lipid IVA (H. pylori) = alpha-D-Kdo-(2rarr4)-alpha-D-Kdo-(2rarr6)-lipid A (H. pylori) + soluble [acyl-carrier protein]
   enzyme: acyl-Kdo2-lipid IVA acyltransferase (EC 2.3.1.243) [Escherichia coli K-12 lpxM]
   note: natural substrates, generic, protein
   ids: MetaCyc RXN2DNV-7
Gene names in square brackets are Swiss-Prot proteins with that EC number.